Tgtp1 (MGI:MGI:98734)
Organism: Mus musculus
Type: Gene Ontology causal activity model

Annotated activities:
- Tgtp1 has GTP binding [PMID 7884320]
- Tgtp1 has GTPase activity [PMID 9725230]
- Tgtp1 acts causally upstream of or within response to bacterium [PMID 23012479]
- Tgtp1 acts causally upstream of or within response to type II interferon [PMID 9725230]
- Tgtp1 acts causally upstream of or within response to interferon-alpha [PMID 9725230]
- Tgtp1 acts causally upstream of or within cellular response to interferon-beta [PMID 19158679]